SynGO synapse annotation of Abi2
GO-CAM causal activity model. Organism: Mus musculus.
Rationale: Immunohistochemistry on primary neurons from P2 hippocampus (DIV14-DIV21) from wild-type or Abi2-/- mice shows localization of Abi2 at dendritic spines. Furthermore analysis of dendritic spines in pyramidal neurons of neocortexes and CA1 regions of the hippocampus shows that loss of Abi2 results in aberrant spine morphology and density.. Experimental description: C57BL/6 mice
Gene products: Abi2

Annotated activities:
1. activity of Abi2 [cell-based assay, confocal microscopy, immunodetection assay, knockout: PMID 15572692]
   part of: postsynapse organization (occurs in glutamatergic synapse (part of hippocampal formation)) [PMID 15572692]